# GabR regulon

Organism: Cupriavidus taiwanensis
Source: RegPrecise 3
Regulator type: Transcription factor
Size: 7 genes in 1 operons
Method: comparative genomics reconstruction; positions are relative to the first gene's start codon

Regulated operons:
Operon argE-ddpA-dppB-dppC-dppD-gabT-gabD
  Site: AGTGGCTC-(15)-ATATGGAC-(8)-GGTACCAA at -172 (score 9)
  argE (RALTA_A1417): Acetylornithine deacetylase/succinyl-diaminopimelate desuccinylase family
  ddpA (RALTA_A1418): ABC-type peptide transport system, permease component
  dppB (RALTA_A1419): ABC-type peptide transport system, permease component
  dppC (RALTA_A1420): ABC-type peptide transport system, periplasmic component
  dppD (RALTA_A1421): ABC-type peptide transport system, ATP-binding component
  gabT (RALTA_A1422): Gamma-aminobutyrate:alpha-ketoglutarate aminotransferase (EC 2.6.1.19)
  gabD (RALTA_A1423): Succinate-semialdehyde dehydrogenase [NADP+] (EC 1.2.1.16)

Biological process: Gamma-aminobutyrate utilization
Effector: Gamma-aminobutyric acid
Regulator family: GntR/MocR
Regulator locus tag: RALTA_A1416
Regulog: GabR - Ralstonia
